Biosynthetic pathways of natural quinones
Natural pigments derived from plants and microorganisms: classification, biosynthesis, and applications. Qian Tang, et al. Plant Biotechnol J. 2025 Feb;23(2). PMC11772333, F6

Biosynthetic pathways of natural quinones. The rendered light spots show the colours of different substances. The hollow arrow suggests multiple reactions in the step. The HBA, HGA, OSB, and polyketide pathways are indicated in blue, orange, green, and magenta, respectively. The core intermediates are highlighted with black boxes. PAL, phenylalanine ammonia‐lyase; CA4H, cinnamate 4‐hydroxylase; 4CL, 4‐coumarate‐CoA ligase; 4HCT, 4‐hydroxybenzoyl‐CoA thioesterase; LEPGT, 4‐hydroxybenzoate geranyltransferase; CYP, cytochrome P450; TAT, tyrosine aminotransferase; HPD, 4‐hydroxyphenylpyruvate dioxygenase; ICS, isochorismate synthase; α‐KG, α‐Ketoglutarate; SES, 2‐succinyl‐5‐enolpyruvyl‐6‐hydroxy‐3‐cyclohexene‐1‐carboxylate synthase; SHS, 2‐succinyl‐6‐hydroxy‐2,4‐cyclohexadiene‐1‐carboxylate synthase; OSS, o‐succinylbenzoate synthase; OCL, o‐succinylbenzoate‐CoA ligase; DCS, 1,4‐dihydroxy‐2‐naphthoyl‐CoA synthase; DCT, 1,4‐dihydroxy‐2‐naphthoyl‐CoA hydrolase; ACS, acetate‐CoA ligase; ACC, acetyl‐CoA carboxylase; SEPHCHC, 2‐Succinyl‐5‐enolpyruvyl‐6‐hydroxy‐3‐cyclohexene‐1‐carboxylate; SHCHC, (1R,6R)‐6‐Hydroxy‐2‐succinylcyclohexa‐2,4‐diene‐1‐carboxylate; OSB, o‐succinylbenzoate; DHNA, 1,4‐dihydroxy‐2‐naphthoic acid; PEP, phosphoenolpyruvate; PKS, polyketide synthase (Ageenko et al., 2022)

Possible Homo sapiens genes, matched automatically to the figure's text: PPIG, CYP17A1, CYP19A1, CYP20A1, CYP21A2, CYP24A1, CYP39A1, TBXAS1, CYP46A1, CYP51A1, CYP1A1, CYP1A2, CYP1B1, CYP11A1, CYP11B1, CYP11B2, CYP2A13, CYP2A6, CYP2A7, CYP2B6, CYP2C18, CYP2C19, CYP2C8, CYP2C9, CYP2D6, CYP2D7, CYP2E1, CYP2F1, CYP2J2, CYP2R1, CYP2S1, CYP2U1, CYP2W1, CYP26A1, CYP26B1, CYP26C1, CYP27A1, CYP27B1, CYP27C1, CYP3A4, CYP3A43, CYP3A5, CYP3A7, CYP4A11, CYP4A22, CYP4B1, CYP4F11, CYP4F12, CYP4F2, CYP4F22, CYP4F3, CYP4F8, CYP4V2, CYP4X1, CYP4Z1, CYP7A1, CYP7B1, CYP8B1, PTGIS, PAM, LRIT1, SHCBP1, SLC9C1, HPD, PQBP1, DCT, ACACA, BMS1, ACACB, PAEP, PREP, PTPN22, PLA2G15, ACSS2, ACCS
